Pathway figure: Schematic diagrams showing the proposed molecular pathway of Fusobacterium nucleatum-induced FadA-dependent DNA damage and development of CRC
Paper: FadA promotes DNA damage and progression of Fusobacterium nucleatum-induced colorectal cancer through up-regulation of chk2. Pin Guo, et al. J Exp Clin Cancer Res. 2020;39:202. PMC7523382, F7
Possible Homo sapiens genes, matched automatically to the figure's text: CDH1, CASP14, CHEK2
